Caption: VNS调节痛觉的作用机制Figure 2 Mechanisms of pain modulation by VNSVNS: Vagus nerve stimulation; HPA: Hypothalamic-pituitary-adrenal axis; CAP: Cholinergic anti-inflammatory pathway; SPMs: Specialized proresolving mediators; ACh: Acetylcholine; α7nAChR: Alpha-7 nicotinic acetylcholine receptor; JAK2: Janus kinase 2; STAT3: Signal transducer and activator of transcription 3
Paper: 迷走神经刺激治疗慢性疼痛的研究进展. 晴晴 刘, et al. Zhong Nan Da Xue Xue Bao Yi Xue Ban. 2025 Dec 28;50(12). PMC12989421, F2
Pathway figure: 迷走神经刺激治疗慢性疼痛的研究进展
